Organism: Mus musculus
Source: CORUM 5.0

Subunits:
Hdac1
Sin3a
Smad3

Complex: Smad3-mSin3A-Hdac1 complex